Type: synthetic organic

Targets:
1. mGlu5 receptor [Grm5] (allosteric modulator, negative; pKi 7.7; rat; PMID 15482908)
2. mGlu5 receptor [GRM5] (allosteric modulator, negative; pIC50 7.1; human; PMID 15482908)

Ligand: compound 10 [PMID: 15482908]